Characterization of direct radiation-induced immune function and molecular signaling changes in an antigen presenting cell line
Characterization of direct radiation-induced immune function and molecular signaling changes in an antigen presenting cell line. Jennifer J. Parker, et al. Clin Immunol. ;148(1):44-55. PMC4045494, F8

Schematic of the mechanism of action for XRT-induced NFκB changes in U937 cells, in which XRT induced double-strand breaks, results in phosphorylation of ATM, and subsequent activation and phosphorylation of NEMO. ROS may also directly phosphorylate NEMO, but this would be a minor pathway.

Candidate Homo sapiens genes, from OCR of the figure and alias matching: ATM, NFKB2, NFKB1, IKBKG, RELB, RELA, REL
